Formation of the nephric duct

Organism: Homo sapiens
Source: Reactome R-HSA-9830364; GO: nephric duct formation (GO:0072179)

Parent pathway: Kidney development

The nephric duct originates from nephrogenic cords of intermediate mesoderm by a transition of the cells to epithelium in response to signals from somites and overlying ectoderm (reviewed in Reidy and Rosenblum 2009, Little and McMahon 2012, Khoshdel Rad et al. 2020). Initially, the nephric duct forms within in the pronephros, the first kidney structure, which comprises the nephric duct (the pronephric duct at this time) and connected tubules that empty into it. The second kidney structure, the mesonephros, then forms at the caudal end of the pronephros and contains a segment of the nephric duct, the mesonephric duct (also called the Wolffian duct), with connected proximal and distal tubules attached to nephrons and vascular glomeruli. The mesonephros fuses with the cloaca and contributes to the urinary bladder.
The metanephros then forms and persists as the functional adult kidney. The metanephros originates by the initiation of the ureteric bud from of the caudal end of the mesonephric duct, a process that is driven by molecular interactions between the nephric duct and the adjacent metanephric mesenchyme. The ureteric bud then branches and about a million nephrons, the functional filtration units of the kidney, are formed at the ureteric bud tips by an interaction between the ureteric bud and the metanephric mesenchyme.
The position of kidney formation is determined by the retinoic acid gradient acting through the HOXB4 homeobox transcription factor (inferred from mouse embryos in Preger-Ben Noon et al.2009, reviewed in Marcotte et al. 2014). PAX2, PAX8, and LHX1 are expressed early during the formation of the intermediate mesoderm. Subsequently, expression of LHX1 becomes restricted to the developing renal progenitors and is maintained by PAX2 and PAX8 (inferred from mouse homologs in Boualia et al. 2013). In the developing nephric duct, LHX1 acts with PAX2 and GATA3 to form a self-reinforcing regulatory module based on the mutual activation of LHX1 and GATA3 that drives formation of the nephric duct of the pronephros and mesonephros (inferred from mouse homologs in Boualia et al. 2013, reviewed in Marcotte et al. 2014). LHX1, GATA3, PAX2, and PAX8 then activate several genes involved in differentiation of the nephric duct including EMX2, EVI1, ID4, PLAC8, WFDC2, PCDH19, Nephronectin (NPNT), and the receptor tyrosine kinase RET (reviewed in Marcotte et al. 2014). Subsequent formation of the ureteric bud is regulated by the interaction between GDNF from the metanephric mesenchyme and RET (inferred from mouse homologs in Majumdar et al. 2003) and the interaction between integrin alpha8/beta1 (ITGA8) from the metanephric mesenchyme and NPNT (inferred from mouse homologs in Brandenberger et al. 2001).
Evidence (PubMed): 32266264, 12783789, 22942910, 19439491, 23920117, 24104595, 19615554, 22550230, 11470831

Steps, following the curated links (steps without a link are placed after those that make their inputs):

(1) Expression of PAX2 in the nephric duct
PAX2 is initially expressed in the intermediate mesoderm prior to renal specification and then continues expression in renal progenitors (inferred from mouse embryos in Bouchard et al. 2002, Boualia et al. 2011, Marcotte et al. 2014). In mouse embryos after initiation of the nephric duct, Pax2 activates expression of Lhx1, which activates expression of Emx2 (Marcotte et al. 2014). Emx2, in turn maintains expression of Pax2 in the developing nephric duct (Miyamoto et al. 1997). In mice, absence of Pax2 causes a failure to form mesonephric tubules (Torres et al. 1995)
PAX2 gene → PAX2
Compartment: nucleoplasm
Positive regulators: EMX2
Evidence (PubMed): 12435636, 23920117, 24104595, 9165114, 8575306
Next: step 7, step 4, step 2, step 8, step 6, step 5

(2) PAX2 binds the EMX2 gene
PAX2 binds conserved sites in the EMX2 gene downstream of the 3' untranslated region (inferred from mouse homologs in Boualia et al. 2011). In mouse embryos, Emx2 and Lhx1 form a positively reinforcing loop by activating each other's expression (reviewed in Marcotte et al. 2014).
EMX2 gene + PAX2 → PAX2:EMX2 gene
Compartment: nucleoplasm
Where:
  PAX2:EMX2 gene = complex of EMX2 gene, PAX2
Evidence (PubMed): 24104595, 21731775
Next: step 3

(3) Expression of EMX2 in the nephric duct
EMX2 is expressed in the epithelia of the developing excretory and reproductive systems (inferred from the mouse homolog in Pellegrini et al. 1997, Yu et al. 2012). PAX2 binds and activates expression of the EMX2 gene in the developing nephric duct (inferred from mouse homologs in Boualia et al. 2011). Beta-catenin (CTNNB1) from Wnt signaling and LHX1, a key regulator of kidney development, also activate expression (inferred from mouse homologs). In mouse embryos, Emx2 feeds back to activate expression of Lhx1, forming a stable expression loop (Miyamoto et al. 1997).
EMX2 gene → EMX2
Compartment: nucleoplasm
Positive regulators: CTNNB1 | LHX1 | PAX2:EMX2 gene
Evidence (PubMed): 9453363, 21731775, 9165114, 22510988

(4) PAX2 binds the PLAC8 gene
PAX2 binds a conserved region upstream of the transcription start site of the PLAC8 gene (inferred from mouse homologs in Boualia et al. 2013). PLAC8 inhibits apoptosis and promotes proliferation (reviewed in Mao et al. 2021)
PLAC8 gene + PAX2 → PAX2:PLAC8 gene
Compartment: nucleoplasm
Where:
  PAX2:PLAC8 gene = complex of PLAC8 gene, PAX2
Evidence (PubMed): 23920117, 34627411

(5) Expression of WFDC2 in the nephric duct
WFDC2 (also called HE4) is strongly expressed in the developing nephric duct (inferred from the mouse homolog in Boualia et al. 2013, inferred from the chicken homolog in Hellstrom et al. 2003). PAX2 activates expression of WFDC2 in nephric duct (inferred from mouse homologs in Boualia et al. 2013). Expression of Wfdc2 is completely lost in mouse embryos homozygous null for Pax2 and heterozygous null for Pax8 (Boualia et al. 2013). WFDC2 is able to regulate EGFR signaling, can downregulate expression of SNAI1 (Snail), CDH2 (N-Cadherin), and Vimentin, and can upregulate expression of CDH1 (E-Cadherin) (Xiong et al. 2020).
WFDC2 gene [nucleoplasm] → WFDC2 [extracellular region]
Positive regulators: PAX2 [nucleoplasm]
Evidence (PubMed): 32678075, 23920117, 12839961

(6) Expression of MECOM (EVI1) in the nephric duct
MECOM (EVI1) is expressed in the nephric duct of the pronephros and mesonephros (inferred from mouse embryos in Boualia et al. 2013). In mouse embryos, Pax2 enhances expression of Mecom and Lhx1 is required for expression of Mecom (Boualia et al. 2013). MECOM may play a role in controlling proliferation in the mesonephros (inferred from mouse embryos in Hoyt et al. 1997).
EVI1 gene (MECOM) → MECOM
Compartment: nucleoplasm
Positive regulators: PAX2
Evidence (PubMed): 23920117, 9256345

(7) Expression of ID4 in the nephric duct
The Inhibitor of DNA-binding 4 (ID4) gene is expressed in the developing nephric duct (inferred from the mouse homolog). In mouse embryos, Pax2 and Gata3 activate expression of Id4 but it is unknown if the regulation is due to direct binding of the factors to the Id4 gene (Boualia et al. 2013). ID4 appears to be involved in regulating stem cell survival and differentiation (reviewed in Patel et al. 2015).
ID4 gene → ID4
Compartment: nucleoplasm
Positive regulators: PAX2 | GATA3
Evidence (PubMed): 23920117, 25512197

(8) Expression of PLAC8 in the nephric duct
PAX2 binds upstream of the transcription start site of the PLAC8 gene and activates expression in developing nephric duct (inferred from mouse homologs in Boualia et al. 2013). Expression of Plac8 is lost in mouse embryos homozygous null for Pax2 and heterozygous null for Pax8 (Boualia et al. 2013). PLAC8 appears to regulate apoptosis and proliferation (reviewed in Mao et al. 2021).
PLAC8 gene [nucleoplasm] → PLAC8 [extracellular region]
Positive regulators: PAX2:PLAC8 gene [nucleoplasm] (active unit: PAX2)
Evidence (PubMed): 23920117, 34627411

(9) Expression of PAX8 in intermediate mesoderm
PAX8 is expressed first in the intermediate mesoderm and continuously in the developing excretory system (inferred from the mouse homolog). Retinoic acid activates expression of Pax8 in the mouse embryo (Cartry et al. 2006). While Pax8 mutant mice show no urogenital abnormalities, Pax8 Pax2 double mutants fail to form the metanephros, ureter, and genital tracts (Bouchard et al. 2002).
PAX8 gene → PAX8
Compartment: nucleoplasm
Positive regulators: atRA [extracellular region]
Where:
  atRA = all-trans-retinoic acid
Evidence (PubMed): 16979153, 12435636

(10) Expression of LHX1 (LIM1) in the nephric duct
LHX1 (LIM1) is initially expressed throughout the intermediate mesoderm but then becomes restricted to mesonephric ducts and tubules of the renal lineage (inferred from mouse embryos in Barnes et al. 1994, Fujii et al. 1994, Kobayashi et al. 2005). LHX1 is one of the key inducers of kidney development and retinoic acid acting via HOXB4 activates LHX1 expression, can induce kidney formation, and thus determines the position of the kidney on the rostral-caudal axis (inferred from chicken embryos in Preger-Ben Noon et al. 2009). HOXA6 represses LHX1 and therefore places a caudal limit on kidney development (inferred from chicken embryos in Attia et al. 2012). Mice lacking Lhx1 fail to form nephric ducts and kidneys (Shawlot and Behringer 1995, Tsang et al. 2000, Kobayashi et al. 2005). PAX2 and PAX8 appear to act redundantly to maintain LHX1 expression in the intermediate mesoderm and the nephric duct (inferred from mouse homologs), however PAX2 is expressed more widely in developing nephrons than PAX8 (Kaku et al. 2017).
LHX1 gene → LHX1
Compartment: nucleoplasm
Positive regulators: PAX8 | HOXB4 | GATA3:PAX2:LHX1 gene | PAX2:LHX1 gene (active unit: PAX2) | EMX2
Inhibitors (-): HOXA6
Where:
  GATA3:PAX2:LHX1 gene = complex of PAX2, GATA3, LHX1 gene
  PAX2:LHX1 gene = complex of PAX2, LHX1 gene
Evidence (PubMed): 7700351, 10864462, 19439491, 7904966, 15930111, 23034630, 7909459, 28674456
Follows, from another pathway: HOXB4 mRNA is translated (in Activation of anterior HOX genes in hindbrain development during early embryogenesis)
Next: step 15

(11) Expression of GATA3 in the nephric duct
Expression of GATA3 in the developing nephric duct is activated by LHX1 and PAX2 (inferred from mouse embryos in Grote et al. 2006, Boualia et al. 2013). GATA3 in turn activates expression of LHX1 so that PAX2, LHX1, and GATA3 form the basic regulatory module controlling the renal primordium transcription program (inferred from mouse homologs in Boualia et al. 2013). Beta-catenin (CTNNB1) from WNT signaling also acts upstream of GATA3 to activate expression (inferred from mouse homologs in Grote et al. 2008). GATA3 then activates expression of a number of downstream genes, including ID4 and RET, the receptor tyrosine kinase that interacts with GDNF to induce formation of the ureteric bud (inferred from mouse homologs in Chia et al. 2011).
GATA3 gene → GATA3
Compartment: nucleoplasm
Positive regulators: CTNNB1 | LHX1
Evidence (PubMed): 23920117, 21521737, 16319112
Next: step 12, step 14

(12) GATA3 binds the RET gene
GATA3 binds two conserved sites within 10 kb upstream of the transcription start site of the RET gene (inferred from mouse homologs in Boualia et al. 2013).
RET gene + GATA3 → GATA3:RET gene
Compartment: nucleoplasm
Where:
  GATA3:RET gene = complex of RET gene, GATA3
Next: step 13

(13) Expression of RET in the nephric duct
The RET gene encodes a receptor tyrosine kinase that is expressed in nephric duct cells and displayed on the plasma membrane (inferred from mouse embryos). RET on the nephric duct interacts with GDNF secreted by the metanephric mesenchyme to regulate formation of the ureteric bud. Expression of RET is activated in the nephric duct by the transcription factors GATA3 (inferred from mouse homologs in Grote et al. 2006, Grote et al. 2008, Chia et al. 2011) and EMX2 (inferred from mouse homologs in Miyamoto et al. 1997) and the morphogen retinoic acid produced by the retinal dehydrogenase ALDH1A2 (also called RALDH2) (inferred from mouse homologs in Chia et al. 2011). In mouse organoids produced from cultured ureteric bud cells, enforced expression of Ret causes cells to cluster and form new ureteric buds (Packard et al. 2021).
RET gene [nucleoplasm] → RET [plasma membrane]
Positive regulators: GATA3:RET gene [nucleoplasm] (active unit: GATA3) | atRA [extracellular region] | EMX2 [nucleoplasm]
Evidence (PubMed): 19112489, 21521737, 33914865, 16319112, 9165114
Leads on, in another pathway, to: GDNF from the metanephric mesenchyme binds RET:GFRA1 on the nephric duct (in Formation of the ureteric bud)

(14) GATA3 binds the LHX1 gene
GATA3 binds upstream of the LHX1 transcription start site (inferred from mouse homologs in Boualia et al. 2013). In mouse embryos, Pax2 initially binds and activates expression of Lhx1 in the intermediate mesoderm, then Gata3 binds and maintains expression of the Lhx1 gene in the developing nephric duct (Boualia et al. 2013).
PAX2:LHX1 gene + GATA3 → GATA3:PAX2:LHX1 gene
Compartment: nucleoplasm
Evidence (PubMed): 23920117

(15) LHX1 binds the NPNT gene
LHX1 (also called LIM1) binds three conserved sites near the coding region of the Nephronectin (NPNT) gene. One site is about 14 kb upstream of the transcription start and two sites are in the 3' untranslated region (inferred from mouse homologs in Boualia et al. 2013). In mice, loss of Lhx1 results in complete loss of Npnt expression (Boualia et al. 2013). NPNT secreted from the nephric duct interacts with Integrin alpha8/beta1 (ITGA8) on metanephric mesenchyme cells to regulate expression of GDNF and formation of the ureteric bud (Brandenberger et al. 2001).
NPNT gene + LHX1 → LHX1:NPNT gene
Compartment: nucleoplasm
Where:
  LHX1:NPNT gene = complex of NPNT gene, LHX1
Evidence (PubMed): 23920117, 11470831
Next: step 16

(16) Expression of NPNT in the nephric duct
Nephronectin (NPNT) is expressed in the ureteric bud epithelium and secreted into the extracellular space where it interacts with Intergrin alpha-8 (ITGA8) to regulate development of the ureteric bud (inferred from mouse homologs in Brandenberger et al. 2001, Boualia et al. 2013). LHX1 binds an upstream site and two sites in the 3' untranslated region of the NPNT gene to activate expression (inferred from mouse homologs in Boualia et al. 2013). In mouse embryos, loss of Lhx1 causes complete loss of Npnt expression. In mice, Pax2 and Pax8 also enhance expression of Npnt, however this effect may indirect through the activation of Lhx1 by Pax2 and Pax8 (Boualia et al. 2013).
NPNT gene [nucleoplasm] → NPNT [extracellular region]
Positive regulators: LHX1:NPNT gene [nucleoplasm] (active unit: LHX1)
Evidence (PubMed): 23920117, 11470831
Leads on, in another pathway, to: NPNT from the nephric duct binds ITGA8 on the metanephric mesenchyme (in Formation of the ureteric bud)

(17) Expression of PAX2 in intermediate mesoderm
Expression of PAX2 marks the intermediate mesoderm soon after gastrulation (inferred from mouse homologs). PAX2 is required for differentiation of intermediate mesoderm and mice lacking Pax2 fail to develop kidneys, ureters, and genital tracts (Torres et al. 1995). In intermediate mesoderm, PAX2 expression is activated by OSR1, LHX1, BMP4, and retinoic acid (inferred from mouse homologs). LHX1 does not affect expression of PAX2 at late development of the kidney (inferred from mouse homologs).
In induced human pluripotent stem cells in vitro, PAX2 expression is activated by FGF2 and retinoic acid (Lam et al. 2014).
PAX2 gene → PAX2
Compartment: nucleoplasm
Positive regulators: BMP4 dimer [extracellular region] | OSR1 | LHX1 | atRA [extracellular region] | FGF2(143-288) [extracellular region]
Where:
  BMP4 dimer = complex of 2 BMP4
Evidence (PubMed): 24357672, 8575306
Follows, from another pathway: Expression of OSR1 in intermediate mesoderm (in Formation of intermediate mesoderm); Expression of LHX1 in intermediate mesoderm (in Formation of intermediate mesoderm)
Next: step 18

(18) PAX2 binds the LHX1 gene
PAX2, which is expressed after LHX1 expression is initiated (inferred from mouse homologs), binds the regulatory elements of the LHX1 (LIM1) gene (inferred from mouse homologs) to maintain LHX1 expression.
PAX2 + LHX1 gene → PAX2:LHX1 gene
Compartment: nucleoplasm

(19) Expression of PCDH19 in the nephric duct
PCDH19 is strongly expressed in the developing nephric duct (inferred from the mouse homolog in Gaitan and Bouchard 2006, Boualia et al. 2013). LHX11 (also called LIM1) activates expression of PCDH19, which is completely lost in mice homozygous null for Lhx1 (Boualia et al. 2013). A direct interaction between Lhx1 and the Pcdh19 gene was not detected in mice (Boualia et al. 2013). PCDH19 is a protocadherin that interacts with CDH2 (N-cadherin) to provide cell-cell adhesion (Emond et al. 2011).
PCDH19 gene [nucleoplasm] → PCDH19 [plasma membrane]
Positive regulators: LHX1 [nucleoplasm]
Evidence (PubMed): 23920117, 16682261, 22184198

Genes (18): BMP4, CTNNB1, EMX2, FGF2, GATA3, HOXA6, HOXB4, ID4, LHX1, MECOM, NPNT, OSR1, PAX2, PAX8, PCDH19, PLAC8, RET, WFDC2